Coenzyme F420 biosynthesis in Mycolicibacterium vanbaalenii (strain DSM 7251 / JCM 13017 / BCRC 16820 / KCTC 9966 / NRRL B-24157 / PYR-1) (Mycobacterium vanbaalenii)

Class: Cofactor biosynthesis

Member: Phosphoenolpyruvate guanylyltransferase, gene fbiD (Mvan_2140), UniProt A1T705, EC 2.7.7.105
  phosphoenolpyruvate + GTP + H(+) = enolpyruvoyl-2-diphospho-5'-guanosine + diphosphate [RHEA:30519]
  Evidence for the pathway: by sequence model
